Participants:
- N(4)-{beta-D-Gal-(1->4)-beta-D-GlcNAc-(1->2)-[beta-D-Gal-(1->4)-beta-D-GlcNAc-(1->4)]-alpha-D-Man-(1->3)-[alpha-Neu5Ac-(2->3)-beta-D-Gal-(1->4)-beta-D-GlcNAc-(1->2)-[beta-D-Gal-(1->4)-beta-D-GlcNAc-(1->6)]-alpha-D-Man-(1->6)]-beta-D-Man-(1->4)-beta-D-GlcNAc-(1->4)-beta-D-GlcNAc}-L-asparaginyl-[protein]: GENERIC:14444; reactive part N(4)-{beta-D-Gal-(1->4)-beta-D-GlcNAc-(1->2)-[beta-D-Gal-(1->4)-beta-D-GlcNAc-(1->4)]-alpha-D-Man-(1->3)-[alpha-Neu5Ac-(2->3)-beta-D-Gal-(1->4)-beta-D-GlcNAc-(1->2)-[beta-D-Gal-(1->4)-beta-D-GlcNAc-(1->6)]-alpha-D-Man-(1->6)]-beta-D-Man-(1->4)-beta-D-GlcNAc-(1->4)-beta-D-GlcNAc}-L-asparagine residue (CHEBI:140169)
- CMP-N-acetyl-beta-neuraminate [CMP-N-acetyl-β-neuraminate(2−)]: CHEBI:57812; formula C20H29N4O16P, charge -2; SMILES CC(=O)N[C@H]1[C@H]([C@H](O)[C@H](O)CO)O[C@](OP(=O)([O-])OC[C@H]2O[C@@H](n3ccc(N)nc3=O)[C@H](O)[C@@H]2O)(C(=O)[O-])C[C@@H]1O
- N(4)-{alpha-Neu5Ac-(2->6)-beta-D-Gal-(1->4)-beta-D-GlcNAc-(1->2)-[beta-D-Gal-(1->4)-beta-D-GlcNAc-(1->4)]-alpha-D-Man-(1->3)-[alpha-Neu5Ac-(2->3)-beta-D-Gal-(1->4)-beta-D-GlcNAc-(1->2)-[beta-D-Gal-(1->4)-beta-D-GlcNAc-(1->6)]-alpha-D-Man-(1->6)]-beta-D-Man-(1->4)-beta-D-GlcNAc-(1->4)-beta-D-GlcNAc}-L-asparaginyl-[protein]: GENERIC:14445; reactive part N(4)-{alpha-Neu5Ac-(2->6)-beta-D-Gal-(1->4)-beta-D-GlcNAc-(1->2)-[beta-D-Gal-(1->4)-beta-D-GlcNAc-(1->4)]-alpha-D-Man-(1->3)-[alpha-Neu5Ac-(2->3)-beta-D-Gal-(1->4)-beta-D-GlcNAc-(1->2)-[beta-D-Gal-(1->4)-beta-D-GlcNAc-(1->6)]-alpha-D-Man-(1->6)]-beta-D-Man-(1->4)-beta-D-GlcNAc-(1->4)-beta-D-GlcNAc}-L-asparagine residue (CHEBI:140168)
- CMP [cytidine 5'-monophosphate(2−)]: CHEBI:60377; formula C9H12N3O8P, charge -2; SMILES Nc1ccn([C@@H]2O[C@H](COP(=O)([O-])[O-])[C@@H](O)[C@H]2O)c(=O)n1
- H(+) [hydron]: CHEBI:15378; formula H, charge 1; SMILES [H+]
Reaction SMILES (left to right): *N[C@@H](CC(=O)N[C@@H]1O[C@H](CO)[C@@H](O[C@@H]2O[C@H](CO)[C@@H](O[C@@H]3O[C@H](CO[C@H]4O[C@H](CO[C@@H]5O[C@H](CO)[C@@H](O[C@@H]6O[C@H](CO)[C@H](O)[C@H](O)[C@H]6O)[C@H](O)[C@H]5NC(C)=O)[C@@H](O)[C@H](O)[C@@H]4O[C@@H]4O[C@H](CO)[C@@H](O[C@@H]5O[C@H](CO)[C@H](O)[C@H](O[C@]6(C(=O)[O-])C[C@H](O)[C@@H](NC(C)=O)[C@]([H])([C@H](O)[C@H](O)CO)O6)[C@H]5O)[C@H](O)[C@H]4NC(C)=O)[C@@H](O)[C@H](O[C@H]4O[C@H](CO)[C@@H](O[C@@H]5O[C@H](CO)[C@@H](O[C@@H]6O[C@H](CO)[C@H](O)[C@H](O)[C@H]6O)[C@H](O)[C@H]5NC(C)=O)[C@H](O)[C@@H]4O[C@@H]4O[C@H](CO)[C@@H](O[C@@H]5O[C@H](CO)[C@H](O)[C@H](O)[C@H]5O)[C@H](O)[C@H]4NC(C)=O)[C@@H]3O)[C@H](O)[C@H]2NC(C)=O)[C@H](O)[C@H]1NC(C)=O)C(*)=O.[H][C@@]1([C@H](O)[C@H](O)CO)O[C@](OP(=O)([O-])OC[C@H]2O[C@@H](N3C=CC(N)=NC3=O)[C@H](O)[C@@H]2O)(C(=O)[O-])C[C@H](O)[C@H]1NC(C)=O>>*N[C@@H](CC(=O)N[C@@H]1O[C@H](CO)[C@@H](O[C@@H]2O[C@H](CO)[C@@H](O[C@@H]3O[C@H](CO[C@H]4O[C@H](CO[C@@H]5O[C@H](CO)[C@@H](O[C@@H]6O[C@H](CO)[C@H](O)[C@H](O)[C@H]6O)[C@H](O)[C@H]5NC(C)=O)[C@@H](O)[C@H](O)[C@@H]4O[C@@H]4O[C@H](CO)[C@@H](O[C@@H]5O[C@H](CO)[C@H](O)[C@H](O[C@]6(C(=O)[O-])C[C@H](O)[C@@H](NC(C)=O)[C@]([H])([C@H](O)[C@H](O)CO)O6)[C@H]5O)[C@H](O)[C@H]4NC(C)=O)[C@@H](O)[C@H](O[C@H]4O[C@H](CO)[C@@H](O[C@@H]5O[C@H](CO)[C@@H](O[C@@H]6O[C@H](CO)[C@H](O)[C@H](O)[C@H]6O)[C@H](O)[C@H]5NC(C)=O)[C@H](O)[C@@H]4O[C@@H]4O[C@H](CO)[C@@H](O[C@@H]5O[C@H](CO[C@]6(C(=O)[O-])C[C@H](O)[C@@H](NC(C)=O)[C@]([H])([C@H](O)[C@H](O)CO)O6)[C@H](O)[C@H](O)[C@H]5O)[C@H](O)[C@H]4NC(C)=O)[C@@H]3O)[C@H](O)[C@H]2NC(C)=O)[C@H](O)[C@H]1NC(C)=O)C(*)=O.NC1=NC(=O)N([C@@H]2O[C@H](COP(=O)([O-])[O-])[C@@H](O)[C@H]2O)C=C1.[H+]
Status: approved, chemically balanced.

Literature: PMID:12235148, PMID:7829476, PMID:4313609, PMID:2460092, PMID:4723915, PMID:5726897, PMID:3121604, PMID:12603328, PMID:21081508, PMID:16439063, PMID:849933, PMID:23999306, PMID:12966079, PMID:849932, PMID:6366476

These participants make up RHEA:56268: N(4)-{beta-D-Gal-(1->4)-beta-D-GlcNAc-(1->2)-[beta-D-Gal-(1->4)-beta-D-GlcNAc-(1->4)]-alpha-D-Man-(1->3)-[alpha-Neu5Ac-(2->3)-beta-D-Gal-(1->4)-beta-D-GlcNAc-(1->2)-[beta-D-Gal-(1->4)-beta-D-GlcNAc-(1->6)]-alpha-D-Man-(1->6)]-beta-D-Man-(1->4)-beta-D-GlcNAc-(1->4)-beta-D-GlcNAc}-L-asparaginyl-[protein] + CMP-N-acetyl-beta-neuraminate = N(4)-{alpha-Neu5Ac-(2->6)-beta-D-Gal-(1->4)-beta-D-GlcNAc-(1->2)-[beta-D-Gal-(1->4)-beta-D-GlcNAc-(1->4)]-alpha-D-Man-(1->3)-[alpha-Neu5Ac-(2->3)-beta-D-Gal-(1->4)-beta-D-GlcNAc-(1->2)-[beta-D-Gal-(1->4)-beta-D-GlcNAc-(1->6)]-alpha-D-Man-(1->6)]-beta-D-Man-(1->4)-beta-D-GlcNAc-(1->4)-beta-D-GlcNAc}-L-asparaginyl-[protein] + CMP + H(+)
Gene Ontology function: GO:0003835 beta-galactoside alpha-2,6-sialyltransferase activity
Cross-references: MetaCyc RXN-19003
Specific form of: a beta-D-galactoside + CMP-N-acetyl-beta-neuraminate = an N-acetyl-alpha-neuraminyl-(2->6)-beta-D-galactosyl derivative + CMP + H(+) (RHEA:52104)
